# beta-carotene 4-ketolase/3-hydroxylase
KEGG ortholog K23037
Symbol: CRTS, ASY
EC: 1.14.99.63, 1.14.15.24, 1.14.99.-

[Reactions catalysed]
beta-Carotene + 2 Reduced acceptor + 2 Oxygen <=> Echinenone + 2 Acceptor + 3 H2O (R05345)
beta-Carotene + 2 Reduced ferredoxin + H+ + Oxygen <=> beta-Cryptoxanthin + 2 Oxidized ferredoxin + H2O (R07558)
beta-Cryptoxanthin + 2 Reduced ferredoxin + H+ + Oxygen <=> Zeaxanthin + 2 Oxidized ferredoxin + H2O (R07559)
Echinenone + 2 Reduced ferredoxin + H+ + Oxygen <=> 3'-Hydroxyechinenone + 2 Oxidized ferredoxin + H2O (R07561)
Echinenone + 2 Reduced ferredoxin + H+ + Oxygen <=> 3-Hydroxyechinenone + 2 Oxidized ferredoxin + H2O (R07562)
Echinenone + 2 Reduced acceptor + 2 Oxygen <=> Canthaxanthin + 2 Acceptor + 3 H2O (R07563)
beta-Cryptoxanthin + 2 Reduced acceptor + 2 Oxygen <=> 3'-Hydroxyechinenone + 2 Acceptor + 3 H2O (R07564)
3-Hydroxyechinenone + 2 Reduced acceptor + 2 Oxygen <=> Phoenicoxanthin + 2 Acceptor + 3 H2O (R07567)
Canthaxanthin + 2 Reduced ferredoxin + H+ + Oxygen <=> Phoenicoxanthin + 2 Oxidized ferredoxin + H2O (R07568)
3'-Hydroxyechinenone + 2 Reduced ferredoxin + H+ + Oxygen <=> Adonixanthin + 2 Oxidized ferredoxin + H2O (R07569)
3-Hydroxyechinenone + 2 Reduced ferredoxin + H+ + Oxygen <=> Adonixanthin + 2 Oxidized ferredoxin + H2O (R07570)
Phoenicoxanthin + 2 Reduced ferredoxin + H+ + Oxygen <=> Astaxanthin + 2 Oxidized ferredoxin + H2O (R07572)

[Pathways]
Carotenoid biosynthesis (map00906)
Metabolic pathways (map01100)
Biosynthesis of secondary metabolites (map01110)

[Modules]
Astaxanthin biosynthesis, beta-carotene => astaxanthin (M01044)

[Functional classification]
Enzymes > 1. Oxidoreductases > 1.14  Acting on paired donors, with incorporation or reduction of molecular oxygen > 1.14.15  With reduced iron-sulfur protein as one donor, and incorporation of one atom of oxygen into the other donor > 1.14.15.24  beta-carotene 3-hydroxylase
Enzymes > 1. Oxidoreductases > 1.14  Acting on paired donors, with incorporation or reduction of molecular oxygen > 1.14.99  Miscellaneous > 1.14.99.63  beta-carotene 4-ketolase

[Cross-references]
COG: COG2124
GO: 0052611

[References]
Ojima K et al. Cloning of the astaxanthin synthase gene from Xanthophyllomyces dendrorhous (Phaffia rhodozyma) and its assignment as a beta-carotene 3-hydroxylase/4-ketolase. Mol Genet Genomics 275:148-58 (2006) doi:10.1007/s00438-005-0072-x
